The Mitoguardin (MIGA) Family (TC 8.A.167)
==========================================

Transporter Classification Database family. Class 8: Accessory Factors Involved in Transport; subclass 8.A: Auxiliary transport proteins.

The Mitoguardin (MIGA) Family Mitochondria undergo frequent morphological changes through fission and fusion. Mutations in core members of the mitochondrial fission/fusion machinery are responsible for severe neurodegenerative diseases. Zhang et al. 2016 found that the loss of mitoguardin (MIGA), leads to mitochondrial defects and neurodegeneration in fly eyes. Mammals express two orthologs of miga: Miga1 and Miga2. Both MIGA1 and MIGA2 form homotypic and heterotypic complexes on the outer membrane of the mitochondria. Loss of MIGA results in fragmented mitochondria, whereas overexpression of MIGA leads to clustering and fusion of mitochondria in both fly and mammalian cells. MIGA proteins function downstream of mitofusin (see TC#s 1.N.6.1.2 and 1.R.1) and interact with MitoPLD (see 1.R.1) to stabilize MitoPLD and facilitate MitoPLD dimer formation. Therefore, Zhang et al. 2016 proposed that MIGA proteins promote mitochondrial fusion by regulating mitochondrial phospholipid metabolism via MitoPLD.